Automatic matches of the figure's words to Homo sapiens gene names (unchecked): TSPAN12, LRP5, CTNNB1, RCBTB1
Automatic matches of the figure's words to Mus musculus gene names (unchecked): Tspan12, Lrp5, Ctnnb1, Rcbtb1

Caption: WNT pathway mutations underlie vitreoretinopathies that have phenotypic overlap with pathologies seen in the DC spectrum diseases. Exudative retinopathies are a component of two telomere disorders (Coats plus and Revesz syndrome), and their retinal appearance is similar to that observed in familial exudative vitreoretinopathy (FEVR) and Coats’ disease. FEVR is caused by mutations in genes encoding a WNT signaling pathway (LRP5, FRZD4, TSPAN12, RCBTB1, and CTNNB1 (β-catenin)) utilized by the NORRIN protein, and Coats’ diseases is associated with mutations in NORRIN and RCBTB1. It is therefore possible that the retinopathies in telomere disorders are caused by inhibition of WNT pathway activity induced by telomere dysfunction.
Paper: A regulatory loop connecting WNT signaling and telomere capping: possible therapeutic implications for dyskeratosis congenita. Rafael Jesus Fernandez, et al. Ann N Y Acad Sci. ;1418(1):56-68. PMC7899295, F3
Pathway figure: WNT pathway mutations underlie vitreoretinopathies that have phenotypic overlap with pathologies seen in the DC spectrum diseases
